titanium dioxide (part 1 of 13)
Mus musculus, Comparative Toxicogenomics Database, MeSH C009495

Titanium dioxide results in decreased methylation of gene:
- Aacs, Aamp, Aard, Aars2, Aarsd1, Aatf, Aatk, Abca3, Abcb4, Abcb9, Abcc1, Abcc4, Abcc8, Abcf2, Abcg2, Abcg5, Abhd10, Abhd11, Abhd12, Abhd13, Abhd17c, Abhd2, Abhd5, Abhd6, Abhd8, Abi1, Abr, Abt1, Acaa2, Acad8, Acad9, Acadl, Acadm, Acads, Acap2, Acap3, Acat2, Acbd3, Acbd5, Ace, Acer2, Acer3, Ache, Acin1, Acly, Sdhaf3, Aco2, Acot9, Acp6, Pxylp1, Acsf3, Acsl6, Actn1, Actn4, Actr1a, Actr1b, Actr2, Actr3b, Actr5, Actr6, Actrt3, Acvr2b, Acyp2, Ada, Adad2, Adam11, Adam19, Adam23, Adamts1, Adamts5, Adamts10, Adamts14, Adamts15, Adamts17, Adamts19, Adamts2, Adamts20, Adamts7, Adamtsl3, Adamtsl5, Adap1, Adar, Adat1, Adck2, Adck5, Adcy1, Adcy2, Adcy5, Adcy8, Add1, Srebf1, Adgra1, Adgra2, Adgrb1, Adgrb2, Adgrg2, Adgrg6, Adi1, Adipor2, Adnp, Adnp2, Ado, Adora1, Adora2a, Adora2b, Adpgk, Adprh, Adprs, Adra1b, Adra1d, Adra2a, Adra2c, Adrb1, Adrb3, Adrm1, ADSS, Adss1, Aebp1, Afap1, Afap1l2, Aff3, Agap2, Agbl2, Agfg1, Agfg2, Aggf1, Agl, Ago2, Ago4, Agpat2, Gpat3, Ahcy, Ahcyl1, Ahdc1, Ahi1, Ahsa1, Ahsa2, Aif1l, Aifm1, Crybg2, Aip, Aire, Airn, Ajap1, Ak4, Akap1, Akap10, Akap11, Akap12, Akap5, Akap8, Akap8l (PMID 35295148)
- Akirin2, Akt1, Akt1s1, Akt2, Alad, Alas1, Aldh18a1, Aldh1b1, Aldh2, Aldh3a2, Aldh6a1, Aldh9a1, Alg10, Alg11, Alg12, Alg5, Alg9, Alk, Alkbh1, Alkbh5, Alox12, Alox5, Alox5ap, Alpi, Alx1, Alx3, Alx4, Ambra1, Amdhd2, Amer1, Amer2, Amfr, Amh, Ammecr1, Ammecr1l, Amn, Amotl1, Ampd2, Amz1, Amz2, Anapc1, Anapc10, Anapc11, Anapc13, Anapc2, Angptl4, Ank, Ank1, Ank3, Ankfy1, Ankhd1, Ankrd11, Ankrd13b, Ankrd13c, Ankrd13d, Ankrd16, Ankrd17, Ankrd26, Ankrd27, Ankrd28, Ankrd33b, Ankrd34a, Ankrd40, Ankrd44, Ankrd45, Ankrd46, Ankrd50, Ankrd53, Anks1b, Anln, Ano1, Ano10, Ano5, Ano6, Ano7, Anp32a, Anp32e, Antxr1, Antxr2, Anxa11, Anxa5, Ap1ar, Ap1b1, Ap1s2, Ap1s3, Ap2a1, Ap2a2, Ap2b1, Ap3b1, Ap3m2, Ap4b1, Ap4e1, Ap4s1, Apaf1, Apba1, Apc2, Apex1, Hap1, Aph1a, Aph1c, Api5, Apip, Naxe, App, Appbp2, Appl1, Aprt, Aqp11, Aqp3, Areg, Arf1, Arf3, Arfgap1, Arfgap2, Arfgap3, Arfgef1, Arglu1, Arhgap10, Arhgap19, Arhgap20, Arhgap22, Arhgap23, Arhgap27, Arhgap29, Arhgap39, Arhgap44, Arhgap9, Arhgef1, Arhgef12, Arhgef16, Arhgef17, Arhgef2, Arhgef25, Arhgef26, Arhgef3, Arhgef37, Arhgef40, Arid1a, Arid1b, Arid3c, Arid4a, Arid4b, Arid5a, Arih1, Arl10, Arl13b, Arl15, Arl16, Arl2, Arl4d, Arl5a (PMID 35295148)
- Arl6ip4, Arl6ip6, Arl8b, Armc2, Armc5, Armc8, Arnt2, Bmal1, Arpc1b, Arpc2, Arpc3, Arpc5l, Arrb2, Arrdc1, Arrdc2, Art3, Artn, Arvcf, Asah1, Asap1, Asap3, Asb1, Asb18, Asb6, Asb8, Ascc3, Ascl1, Ascl2, Asf1a, Asf1b, Asic2, Asic4, Astn1, Astn2, Asxl2, Atf2, Atf3, Atf4, Atf7ip2, Atg13, Atg2b, Atg3, Atg5, Atg7, Atic, Atl2, Atl3, Atm, Atmin, Atn1, Atoh8, Atox1, Atp11b, Atp13a1, Atp13a3, Atp1a3, Atp1b2, Atp2a2, Atp2b1, Atp2b2, Atp2c1, Atp5f1a, Atp5f1c, Atp5mc2, Atp5mc3, Atp5me, Atp5mk, Atp6v0a1, Atp6v0b, Atp6v0c-ps2, Atp6v0d1, Atp6v0e, Atp6v1c1, Atp6v1d, Atp6v1e1, Atp6v1g2, Atp8b1, Atp8b2, Atp9a, Atp5if1, Atrip, Atrn, Atrnl1, Atrx, Atxn1, Atxn1l, Atxn2, Atxn2l, Atxn7l2, Aurkaip1, Aurkb, Auts2, Avp, Avpr1a, Axin1, Axin2, Cep131, Azin1, Azin2, B3galnt2, B3galt4, B3gnt3, B3gnt6, B3gnt7, B3gnt9, Qtgal, B4galnt1, B4galnt3, B4galt2, B4galt3, B4galt5, B4galt6, Bace1, Bach1, Bad, Bag1, Bag4, Bag6, Bahcc1, Bahd1, Baiap2, Baiap2l1, Baiap2l2, Baiap3, Bambi, Banf1, Banp, Barhl1, Barhl2, Barx1, Batf3, Bax, Baz1a, Baz1b, Baz2a, Bbc3, Bbs10, Bbs12, Bbs2, Bbx, Bcar3, Bcat1, Bcat2, Bccip, Bcl10, Bcl11b, Bcl2, Bcl2l11, Bcl2l13, Bcl3 (PMID 35295148)
- Bcl6, Bcl6b, Bcl7a, Bcor, Bcorl1, Bcr, Bdh1, Bdnf, Bean1, Begain, Bend4, Best2, Bfsp1, Bhlhb9, Bhlhe23, Bhlhe41, Bicdl1, Bid, Bik, Bin3, Birc6, Blcap, Blm, Bloc1s2, Bmf, Bmi1, Bmp2k, Bmp4, Bmp6, Bmp7, Bmp8a, Bmp8b, Bmper, Bmpr1a, Bmyc, Bnc2, Bnip1, Bnip3l, Bod1l, Bola1, Bola2, Borcs5, Bphl, Bptf, Brd2, Brip1, Brix1, Brms1l, Brsk1, Brsk2, Brwd1, Brwd3, Bsdc1, Bsg, Bspry, Bsx, Abtb3, Btbd17, Btbd3, Btbd9, Btg2, Bub1, Bub1b, Bysl, Bzw1, Bzw2, C1ql1, C1ql2, C1ql3, C2cd2l, C2cd4b, C2cd4c, C2cd4d, Cab39, Cables1, Cabp7, Cachd1, Cacna1a, Cacna1b, Cacna1c, Cacna1g, Cacna1h, Cacna2d2, Cacnb4, Cacng4, Cacng7, Cad, Cadm2, Cadm3, Calm1, Calm2, Caln1, Camk1d, Camk2d, Camk2g, Camk2n1, Camk2n2, Camk4, Camkk1, Camkv, Caml, Camsap1, Camta1, Camta2, Cand1, Cand2, Cant1, Cap1, Capn11, Capn2, Capn5, Capn7, Capza1, Ca10, Ca11, Ca4, Ca7, Card10, Carns1, Cartpt, Dnai7, Caskin2, Casp3, Casp6, Casp7, Casp8ap2, Casp9, Casz1, Cbfa2t2, Cbfa2t3, Cbll1, Cbln1, Cbln2, Cbln4, Cbr1, Cbr3, Cbs, Cbx4, Cbx7, Cbx8, Cc2d1a, Cc2d1b, Ccar1, Ccbe1, Tektl1, Ccdc106, Ccdc107, Ccdc12, Ccdc122, Ccdc124 (PMID 35295148)
- Ccdc125, Ccdc126, Ccdc13, Yju2b, Ccdc134, Ccdc136, Ccdc137, Ccdc15, Ccdc158, Ccdc30, Ccdc34, Cep83, Ccdc57, Ccdc59, Ccdc6, Ccdc61, Ccdc71, Ccdc86, Ccdc88a, Ccdc88b, Ccdc90b, Ccdc91, Yju2, Cfap184, Ccdc97, Cchcr1, Cck, Ripk2, Cckbr, Ccna2, Ccnd2, Ccndbp1, Ccne1, Ccne2, Ccnf, Ccng1, Ccng2, Ccnj, Ccnjl, Ccnk, Ccnl1, Ccnl2, Ccnq, Ccny, Ccr10, Noct, Cct2, Cct3, Cct4, Cct5, Cct7, Cct8, Ccz1, Cd109, Cd14, Cd164, Cd164l2, Cd24a, Cd2ap, Cd37, Cd63, Cd81, Cd9, Cdadc1, Cdc14a, Cdc20, Cdc23, Cdc37, Cdc37l1, Cdc42bpg, Cdc42ep1, Cdc42ep5, Cdc6, Cdca2, Cdca4, Cdca5, Cdca8, Cdh1, Cdh11, Cdh13, Cdh2, Cdh20, Cdh22, Cdh23, Cdh24, Cdh3, Cdh6, Cdipt, Cdk10, Cdk14, Cdk18, Cdk2, Cdk4, Cdk5r1, Cdk5r2, Cdk5rap2, Cdk5rap3, Cdk8, Cdk9, Cdkl2, Cdkn1a, Cdkn1c, Cdkn2a, Cdkn2aip, Xtbd1, Cdkn2d, Cdo1, Cdr2, Cdr2l, Cds2, Cdv3, Cdx1, Cdx2, Ceacam16, Cebpa, Cebpb, Cebpd, Cebpz, Hdhd5, Tmem121b, Celf4, Celsr1, Celsr3, Cemip2, Cenpa, Cenpc1, Cenpe, Cenph, Cenpn, Cenpv, Cep152, Cep164, Cep55, Cep57, Cep70, Cep76, Cep78, Cerk, Cers5, Cetn2, Cfl1, Cfl2, Cgn, Cgnl1, Cgrrf1, Chac1, Chaf1a, Chaf1b, Champ1, Chchd10, Chchd2 (PMID 35295148)
- Chchd3, Chchd4, Chchd7, Coa4, Chd1, Chd1l, Chd2, Chd3, Chd4, Chd5, Chd6, Chd7, Chd9, Chek1, Chgb, Chic2, Chka, Chmp1a, Chmp2a, Chmp4b, Chmp5, Chn2, Chordc1, Chrac1, Chrm3, Chrm4, Chrna3, Chrna4, Chrnb1, Chst1, Chst12, Chst15, Chst3, Chst5, Chst7, Chst8, Chsy3, Chuk, Churc1, Ciao1, Cib1, Cidea, Cilp2, Cirbp, Cish, Cited1, Cited2, Ciz1, Cks1b, Cks2, Clasp1, Clasp2, Clcf1, Clcn2, Cldn10, Cldn23, Tmem114, Cldn3, Cldnd1, Clec11a, Clgn, Clic5, Clip1, Clip2, Clk2, Clk3, Clk4, Clpp, Clpx, Clspn, Clstn1, Clstn2, Clta, Cmpk1, Cmpk2, Cmtm7, Cmtm8, Cmtr1, Cmtr2, Cnbp, Cnksr3, Cnn2, Cnn3, Cnnm1, Cnnm2, Cnnm4, Bloc1s4, Cnot1, Cnot11, Cnot3, Cnot7, Cnr2, Cnst, Cntnap2, Cntrob, Coch, Cog1, Cog5, Col13a1, Col18a1, Col23a1, Col26a1, Col2a1, Cert1, Col5a1, Col6a2, Col9a2, Col9a3, Colgalt2, Commd1, Commd10, Commd6, Comp, Comtd1, Copb1, Cops2, Cops4, Cops7b, Cops8, Coq10a, Coq5, Coq7, Coq9, Corin, Coro1c, Coro2a, Coro7, Cox16, Cox5b, Cox6a1, Cox6c, Cox7a2, Cox7c, Cpap, Cpd, Cpeb3, Cpne1, Cpne3, Cpne8, Cpne9, Cpox, Cpsf2, Cpsf3, Cpsf4, Cpsf6, Cpsf7, Cpt2, Cptp, Crabp1, Cracr2b (PMID 35295148)
- Cradd, Cramp1, Crat, Crb2, Crb3, Crcp, Creb1, Creb3l1, Creb3l2, Crebbp, Crebzf, Creld2, Crh, Crhr1, Crhr2, Crim1, Crip2, Cript, Crk, Crkl, Crlf1, Crmp1, Crnkl1, Crtac1, Crtc3, Cry2, Cryba2, Crygn, Cryzl1, Cs, Csgalnact1, Csmd1, Csnk1a1, Csnk1e, Csnk1g1, Csnk1g2, Csnk1g3, Csnk2b, Cspg5, Cspp1, Csrnp1, Csrnp2, Csrp2, Cst3, Cst6, Cstb, Cstf1, Cstf3, Ctcf, Ctdp1, Ctdspl2, Ctif, Ctnna1, Ctnna3, Ctnnal1, Ctnnb1, Ctnnbip1, Ctnnbl1, Ctnnd2, Ctps1, Ctr9, Ctsa, Ctsb, Ctsc, Ctsl, Ctsz, Cttnbp2nl, Ctxn1, Cuedc1, Cuedc2, Cul2, Cul9, Cuta, Cutc, Cux2, Cwc15, Cwc22, Cwh43, Cxadr, Cxcl12, Cxcr4, Cxxc5, Cyb561d1, Cyba, Cybrd1, Cycs, CYHR1, Cyld, Cyp26a1, Cyp26b1, Cyp27b1, Cyp46a1, Cyp4f39, Cyp51, Ccn1, Cyth3, D1Pas1, D8Ertd738e, Daam1, Dab2ip, Dact2, Dact3, Dad1, Daglb, Dapk1, Dapk2, Dapk3, Dars1, Dazap2, Dbf4, Dbn1, Dbndd1, Dbnl, Dbx1, Dbx2, Dcaf1, Dcaf10, Dcaf12, Dcaf12l1, Dcaf17, Dcaf6, Dcaf7, Dcaf8, Dcdc2a, Dchs1, Dclk1, Dclk2, Dcp1a, Dcp2, Dcst1, Dctn4, Dctn5, Dcun1d4, Dcun1d5, Dcxr, Ddah2, Ddb2, Ddhd1, Ddhd2, Ddit4, Ddit4l, Ddn, Ddx1, Ddx10, Ddx17, Ddx18, Ddx20, Ddx21, Ddx23, Ints6l (PMID 35295148)
- Ddx39a, Ddx39b, Ddx3x, Ddx4, Ddx42, Ddx46, Ddx50, Ddx51, Ddx54, Decr1, Dedd, Dedd2, Def6, Def8, Degs2, Dennd1a, Dennd2d, Dennd4a, Dennd4c, Denr, Depdc5, Deptor, Dera, Derl1, Derl2, Derl3, Desi1, Dgat1, Dgcr2, Dgke, Dgkg, Dgkz, Dguok, Dhcr7, Dhh, Dhrs11, Dhrsx, Dhx15, Hrh2, Dhx16, Dhx30, Dhx32, Dhx33, Dhx35, Dhx37, Dhx38, Dhx40, Dhx9, Diaph1, Diaph2, Diaph3, Dicer1, Dido1, Dio3os, Dip2b, Diras1, Diras2, Slc49a4, Disc1, Disp3, Dixdc1, Dkc1, Dkk3, Dlat, Dleu2, Dleu7, Dlg4, Dlgap1, Dlgap2, Dlgap3, Dlgap4, Dlgap5, Dlk1, Dll1, Dll3, Dlx1, Dlx2, Dlx4, Dlx5, Dlx6, Dmap1, Dmbx1, Dmrt1, Dmrt2, Dmrta2, Dmtf1, Dmtn, Dna2, Dnaaf1, Dnaaf4, Dnah11, Dnah2, Dnaja4, Dnajb1, Dnajb11, Dnajb2, Dnajb3, Dnajb9, Dnajc1, Dnajc10, Dnajc11, Dnajc13, Dnajc14, Dnajc16, Dnajc18, Dnajc19, Dnajc2, Dnajc25, Dnajc27, Dnajc30, Dnajc4, Dnajc5, Dnajc6, Dnajc7, Dnajc9, Dnal1, Dnlz, Dnm1, Dnm2, Dnm3, Dnmbp, Dnttip2, Doc2a, Doc2b, Dock1, Dock10, Dock3, Dock4, Dock5, Dock7, Dock9, Dok1, Dok4, Dok7, Dolk, Dop1a, Cbarp, Dot1l, Dpagt1, Gpt, Dpep3, Dpf1, Dpf3, Dph2, Dph3, Dph7, Dpm3, Dpp3, Dpp8, Dpy19l3, Dpy19l4, Dpys (PMID 35295148)
- Dpysl2, Dpysl3, Dpysl4, Dr1, Drd4, Drg1, Ndrg1, Dscaml1, Vps26c, Dsn1, Dsp, Dst, Dstn, Dtd1, Dtl, Dtnbp1, Dtwd2, Dtx1, Dtx2, Dtx4, Dtymk, Dus1l, Dus3l, Dus4l, Dusp1, Dusp11, Dusp12, Dusp15, Dusp2, Dusp29, Dusp4, Dusp5, Dusp6, Dusp8, Dut, Dvl1, Dvl2, Dxo, Dym, Dync1h1, Dync1i1, Dync1i2, Dynll1, Dyrk1b, Dyrk2, Dyrk3, Dzip1l, E2f3, E2f6, E2f7, E4f1, Eaf1, Eaf2, Eapp, Ebf1, Ebf2, Ebf4, Ebpl, Ece1, Eci1, Ect2, Edc4, Edem1, Edem2, Edem3, Edil3, Eed, Eef1e1, Eef2k, Eef2kmt, Drc8, Efcab7, Efcc1, Efhc1, Efna2, Efna3, Efna4, Efna5, Efs, Egfem1, Egfr, Egln1, Egln2, Egr3, Ehbp1l1, Ehd1, Ehd4, Ehmt2, Ei24, Eif1, Eif1ad, Eif1b, Eif2ak1, Eif2b2, Eif2b3, Eif2b4, Eif2s1, Eif2s2, Eif3b, Eif3c, Eif3d, Eif3g, Eif3h, Eif3j1, Eif4a1, Eif4e2, Eif4ebp1, Eif4ebp2, Eif4g1, Eif4g2, Eif4g3, Eif4h, Eif5b, Eif6, Elavl3, Elavl4, Elf2, Elf4, Elfn1, Elfn2, Elk3, Elk4, Ell, Ell2, Elmo1, Elovl4, Elovl5, Elovl6, Elovl7, Emb, Emc6, Emc8, Eml5, Eml6, Emp2, Emx1, Emx2, Emx2os, En1, En2, Enc1, Engase, Enho, Eno2, Enox1, Entpd2, Entpd4, Entpd7, Ep300, Epas1, Epb41l1 (PMID 35295148)
- Epb41l4a, Epb41l4b, Epb41l5, Epc1, Epc2, Epdr1, Epha10, Epha2, Epha3, Epha4, Ephb1, Ephb2, Ephb4, Ephx3, Epn1, Epn2, Eps15, Epx, Erbb2, Erbin, Erbb4, Erc1, Erc2, Ercc1, Ercc6, Ercc8, Erfe, Ergic1, Ergic3, Erh, Erich1, Erlin1, Ermp1, Ero1b, Espl1, Espnl, Esrp2, Esrrb, Esx1, Esyt1, Etaa1, Etf1, Etfa, Etfb, Etfdh, Ets2, Etv3, Etv4, Eva1a, Evi5, Evi5l, Evx1, Evx2, Ewsr1, Exd1, Exd2, Exoc3, Exoc6, Exoc6b, Exoc8, Exosc1, Exosc10, Exosc5, Exosc6, Exosc7, Exosc8, Ext1, Extl3, Eya1, Ezh1, Ezr, F11r, F3, F8a, Fa2h, Fabp3, Fads1, Fads2, Fads3, Faf1, Faf2, Fah, Fahd1, Faim, Ramac, Otulinl, Fam110a, Fam110b, Fam114a2, Fam117a, Fam117b, Siral2, Sir2l1, Fam120c, Pabir2, Hycc1, Fam131a, Fam131b, Fam131c, Fam135a, Nalf1, Fam162a, Fam163b, Fam168a, Fam169a, Fam171a2, Arb2a, Fam174b, Abraxas1, Togaram1, Fam181b, Entrep3, Psme3ip1, Fam204a, Fam20a, Fam20c, Fam32a, Fam3c, Fam43a, Dennd10, Tent5a, Tent5b, Tent5c, Cyria, Cyrib, Fam50a, Fam53a, Fam53b, Sinhcaf, Ripor1, Ripor2, Dipk1a, Fam72a, Fam78a, Fam78b, Sack1d, Sack1f, Sack1g, Lratd1, Lratd2, Fam89b, Fam91a1, Ciao2b, Fam98a, Fam98c, Fance, Fancf, Fanci, Fancl, Fancm (PMID 35295148)
- Far2, Farp1, Fars2, Fastk, Fat1, Fat4, Fbf1, Fbln1, Fbn1, Fbrsl1, Fbxl14, Fbxl15, Fbxl16, Fbxl19, Fbxl20, Fbxl22, Fbxl4, Fbxl7, Fbxl8, Fbxo17, Fbh1, Fbxo22, Fbxo3, Fbxo33, Fbxo36, Fbxo38, Fbxo42, Fbxo45, Fbxo46, Fbxo5, Fbxo7, Fbxw17, Fbxw9, Fcho2, Fchsd2, Fcmr, Fcrlb, Fdps, Fdx1, Fem1b, Fem1c, Fev, Fez2, Fezf1, Ffar4, Fgd6, Fgf11, Fgf17, Fgf23, Fgf3, Fgf4, Fgf5, Fgf8, Fgf9, Fgfbp3, Fgfr2, Fgfr3, Fgfr4, Fgfrl1, Fhip2b, Fhl3, Fhod1, Fhod3, Fibcd1, Ficd, Filip1l, Fitm2, Fiz1, Fjx1, Fkbp15, Fkbp1a, Fkbp9, Fktn, Flcn, Fli1, Flna, Flnb, Flrt2, Flt1, Flt3, Flt4, Flywch1, Fmn2, Fmnl2, Fmnl3, Fmr1, Fn1, Fnbp1, Fnbp1l, Fndc10, Fndc4, Fosb, Fosl1, Fosl2, Foxa1, Foxa2, Foxb1, Foxb2, Foxc1, Foxc2, Foxd3, Foxd4, Foxe1, Foxe3, Foxf2, Foxg1, Foxi3, Foxj1, Foxl1, Foxl2, Foxl2os, Foxm1, Foxn2, Foxn3, Foxo3, Foxo4, Foxo6, Foxp2, Foxp4, Foxq1, Foxr1, Foxred2, Fpgs, Fpgt, Frat2, Frem3, Frmd3, Frmd4a, Frmd4b, Frmd6, Frmpd4, Frs2, Fryl, Frzb, Fstl3, Fstl4, Fto, Fubp1, Fubp3, Fuca1, Fut4, Fut8, Fut9, Fuz, Fxn, Fxyd1, Fyn, Fzd1, Fzd10, Fzd2 (PMID 35295148)
- Fzd4, Fzd5, Fzd7, Fzd8, Fzd9, Fzr1, G2e3, G6pdx, Gaa, Gabarap, Gabarapl1, Gabbr1, Gabpa, Gabpb1, Gabra5, Gabrb1, Gabrb3, Gabrd, Gabrg3, Gad2, Gadd45a, Gadd45b, Gadd45g, Gak, Galc, Galk1, Galnt1, Galnt12, Galnt13, Galnt14, Galnt18, Galnt2, Galnt7, Galr1, Galr2, Galr3, Galt, Gamt, Ganc, Gapdh, Gapdhs, Gapvd1, Gar1, Garem1, Garem2, Garin5a, Gars1, Gas1, Gas2l1, Gas6, Gata2, Gata3, Gata4, Gata5, Gata6, Gatad1, Gatd3a, Gatm, Gbe1, Gbx2, Gca, Gcgr, Gck, Map4k2, Gclm, Gcn1, Gcnt1, Gdap1l1, Gdap2, Gdf11, Gdf6, Gdf7, Gdi2, Gdnf, Gdpd1, Gdpd5, Gemin4, Gemin7, Gen1, Gfap, Gfi1, Gfod2, Gfpt2, Gfra2, Gfra3, Ggct, Ggh, Ggn, Ghsr, Gigyf2, Gins3, Gipc2, Gipc3, Git1, Git2, Gja3, Gjb2, Gjb3, Gjc2, Gjd3, Gk, Glb1, Glcci1, Gldc, Glg1, Glipr2, Glis1, Glis3, Glrx5, Gls, Gls2, Glt1d1, Glt28d2, Glud1, Glyr1, Gmds, Gmfb, Gmnn, Gmps, Gna12, Gna13, Gna14, Gna15, Gnai1, Gnai2, Gnao1, Gnaq, Gnas, Gnat1, Gnb1, Gnb1l, Gnb2, Gne, Gng10, Gng13, Gng7, Gng8, Gnl1, Gnpda2, Gns, Golga2, Golga3, Golga7b, Golim4, Golph3, Gorasp1, Gosr2, Got2, Gp5, Gpat4, Gpatch1, Gpatch11 (PMID 35295148)
- Gpatch2, Gpbp1, Gpc1, Gpc3, Gpc4, Gpc6, Gpd1l, Gpd2, Gphn, Gpn1, Gpn2, Gpr101, Gpr107, Gpr108, Adgra3, Gpr135, Gpr137b, Gpr137b-ps, Gpr137c, Gpr143, Gpr149, Gpr153, Gpr157, Gpr158, Gpr162, Gpr180, Gpr25, Gpr26, Gpr45, Gpr50, Gpr62, Gpr68, Gpr85, Gpr88, Gphr, Gprasp2, Gprc5c, Gps2, Gpt2, Gpx1, Gpx4, Gpx7, Gramd1a, Gramd1b, Gramd2b, Gramd4, Tamalin, Grb14, Grb2, Grcc10, Greb1, Greb1l, Grem1, Grhl2, Grhl3, Gria3, Grid1, Grid2, Grid2ip, Grik2, Grik3, Grik4, Grin1, Grin2b, Grin2c, Grin2d, Grina, Grk2, Grk4, Grk5, Grk6, Grm1, Grm2, Grm4, Grm7, Grm8, Grwd1, Gsc, Gsc2, Gsdmd, Haspin, Gsk3b, Gsn, Gspt1, Gsx1, Gsx2, Gtf2a1, Gtf2b, Gtf2e1, Gtf2f1, Gtf2h1, Gtf2h2, Gtf2i, Gtf2ird2, Gtf3c1, Gtf3c2, Gtf3c4, Gtf3c5, Gtf3c6, Gtpbp1, Gtpbp3, Gtpbp4, Ngb, Gtpbp6, Gt(ROSA)26Sor, Gucy1a2, Gulp1, Gxylt1, Gypc, Gzf1, H13, H1f10, H1f2, H2-Ab1, H2ac25, H2aj, H2ax, H2az1, H2bc18, H2bc21, H2-K2, H2-M5, H2-Q1, H2-Q4, H3f3b, Habp4, Hacd1, Hacd3, Hace1, Hadh, Hadhb, Hagh, Hand1, Hand2, Hapln4, Has1, Has3, Hat1, Haus1, Haus3, Haus8, Hbegf, Hck, Hcn2, Hcn3, Hcn4, Hcrtr1, Hdac1, Hdac11, Hdac2, Hdac3 (PMID 35295148)
- Hddc2, Hdgfl2, Hdgfl3, Hdlbp, Heatr1, Heatr5a, Heatr6, Hectd1, Hectd2, Hectd3, Hecw2, Helb, Helq, Helt, Hemk1, Hepacam, Hes2, Hes3, Hes6, Hexim1, Hey1, Hgsnat, Hhat, Hhex, Hhip, Hhipl1, Hibadh, Hic1, Hikeshi, Hinfp, Hip1, Hip1r, Hipk1, Hipk2, Hipk3, Hirip3, H4c4, Hivep2, Hivep3, Hk1, Hk2, Hmga2, Hmgb3, Hmgcl, Hmgcr, Hmgn1, Hmgn2, Hmgn3, Hmox1, Hmox2, Hmx1, Hmx3, Jpt2, Hnf1b, Hnrnpa2b1, Hnrnpd, Hnrnph1, Hnrnph3, Hnrnpk, Hnrnpl, Hnrnpll, Hnrnpr, Homer3, Hook2, Hook3, Hopx, Hoxa10, Hoxa11, Hoxa11os, Hoxa3, Hoxa5, Hoxa6, Hoxa9, Hoxb1, Hoxb3, Hoxb4, Hoxb5, Hoxb6, Hoxb8, Hoxc10, Hoxc11, Hoxc4, Hoxd1, Hoxd13, Hoxd3, Hoxd4, Hoxd9, Hpcal1, Hps1, Hps3, Hps5, Hps6, Plaat1, Hrh3, Hs2st1, Hs3st1, Hs3st2, Hs3st3a1, Hs3st3b1, Hs3st6, Hs6st1, Hs6st3, Hsbp1, Hsbp1l1, Hsd11b2, Hsd17b1, Hsd17b7, Hsdl1, Hsdl2, Hsf1, Hsf2, Hsf4, Hsp90b1, Hspa13, Hspa14, Hspa2, Hspa5, Hspa9, Hspd1, Hspe1, Hspg2, Hsph1, Htr1a, Htr1b, Htr1d, Htr2c, Htr5b, Htr6, Htr7, Htra2, Htra4, Hunk, Hus1, Hyal2, Hydin, Hykk, Hyou1, Iah1, Iars1, Ibtk, Icosl, Id4, Idh3a, Idh3b, Ier2, Ier5, Iffo1, Iffo2, Ifngr2, Ifrd1 (PMID 35295148)
- Ift52, Ift81, Igdcc3, Igdcc4, Igf1r, Igf2, Igf2bp1, Igf2bp2, Igf2bp3, Igf2r, Igfbp2, Igfbp5, Igsf21, Igsf3, Igsf8, Ihh, Ik, Ikbip, Ikzf5, Il12rb1, Il13ra1, Il17b, Il17ra, Il17rb, Il17rc, Il17rd, Il17re, Il1rap, Il1rl2, Il27ra, Il4i1, Il6ra, Il7, Ildr1, Ilf3, Ilrun, Hacl2, Immp2l, Immt, Imp4, Impa2, Bpnt2, Impdh1, Impdh2, Inafm1, Incenp, Inf2, Ing1, Ing2, Inhbb, Ino80c, Ino80d, Inpp1, Inpp4a, Inpp5b, Inpp5f, Inpp5k, Inppl1, Insig1, Insig2, Insl3, Insm1, Insm2, Insrr, Insyn2a, Ints2, Ints6, Ints7, Ints8, Ip6k1, Ipmk, Ipo4, Ipo8, Ipo9, Iqcc, Iqce, Iqgap3, Iqsec1, Iqsec3, Irak1bp1, Irak3, Ireb2, Irf1, Irf2, Irf2bp1, Irf3, Irf4, Irf6, Irf8, Irgq, Irs1, Irs3, Irx1, Irx2, Irx3, Irx4, Isca2, Isl2, Islr2, Ism1, Crppa, Isyna1, Itfg1, Itga2b, Itga3, Itga5, Itga7, Itga8, Itgav, Itgb1bp1, Itgb4, Itm2c, Itpa, Itpka, Itprip, Itpripl2, Itsn1, Iws1, Jade2, Jag1, Jagn1, Jakmip1, Jam2, Jam3, Jarid2, Jmjd4, Jmjd6, Jmjd7, Jph2, Jph3, Jph4, Jtb, Ajuba, Jun, Junb, Jund, Jup, Kank2, Kank3, Kat14, Kat2a, Kat2b, Kat6b, Katna1, Katnal1, Katnb1, Kbtbd11, Kbtbd8, Kcna1, Kcna2 (PMID 35295148)
- Kcna3, Kcnab3, Kcnb1, Kcnc1, Kcnc2, Kcnc3, Kcnf1, Kcng1, Kcng2, Kcng3, Kcng4, Kcnh2, Kcnh4, Kcnh5, Kcnip1, Kcnip3, Kcnj10, Kcnj3, Kcnk12, Kcnk13, Kcnk15, Kcnk3, Kcnk4, Kcnk5, Kcnk9, Kcnma1, Kcnq1, Kcnq2, Kcnq3, Kcnq4, Kcnq5, Kcns1, Kcns2, Kcp, Kctd1, Kctd10, Kctd12, Kctd13, Kctd17, Poglut3, Kdm1a, Kdm2b, Kdm3a, Kdm3b, Kdm4c, Kdm4d, Kdm5a, Kdm6b, Kdm7a, Kdsr, Keap1, Khdrbs1, Khnyn, Kif13a, Kif13b, Kif18b, Kif19a, Kif1a, Kif1b, Kif20b, Kif21a, Kif21b, Kif22, Kif23, Kif24, Kif26b, Kif3a, Kif5a, Kif5c, Kif6, Kif7, Kifc5b, Kirrel3, Kiss1r, Kl, Klb, Klc1, Klc2, Klf11, Klf13, Klf14, Klf15, Klf16, Klf2, Klf3, Klf4, Klf5, Klhdc1, Klhdc10, Klhdc2, Klhl11, Klhl12, Klhl13, Klhl18, Klhl2, Klhl22, Klhl23, Klhl29, Klhl31, Klhl32, Klhl35, Klhl40, Klhl42, Klhl8, Klhl9, Klrg2, Kmt2c, Kmt2e, Kmt5a, Kmt5b, Knl1, Knstrn, Kntc1, Kpna3, Kptn, Kras, Kremen2, Kri1, Krr1, Krt19, Krt83, Ksr1, Kyat3, L2hgdh, L3mbtl1, Lactb2, Lama1, Lama5, Lamb1, Lamc1, Lamc2, Lamtor5, Lancl1, Lancl2, Laptm4a, Laptm4b, Large2, Larp1, Larp1b, Larp4, Larp4b, Larp6, Lasp1, Cers6, Lats1, Lats2, Lbh, Lbx2, Lca5l, Lclat1 (PMID 35295148)
- Lcmt1, Lcorl, Ldlr, Ldlrad3, Ldlrap1, Lef1, Lefty2, Lekr1, Lemd3, Leng1, Lepr, Letm2, Lgals1, Lgals3, Lgals8, Lgi4, Lgr4, Lgr6, Lhfpl2, Lhfpl4, Lhpp, Lhx2, Lhx3, Lhx4, Lhx5, Lhx6, Lhx8, Lig4, Limch1, Limk1, Lin7b, Lingo1, Lingo2, Lipe, Lipt1, Lix1l, Llgl2, Llph, Lman1, Lman2l, Lmbr1, Lmbr1l, Lmbrd2, Lmf1, Lmf2, Lmln, Lmnb1, Lmnb2, Lmo2, Lmo4, Lmx1b, Lnpep, Lnpk, Lonp1, Lonrf3, Lox, Loxl4, Lpar1, Lpar3, Lpar5, Lpcat2, Lpcat3, Lpgat1, Adgrl3, Lpl, Lpo, Lrch1, Lrch2, Lrch3, Lrch4, Lrrn4, Lrfn1, Lrfn2, Lrfn3, Lrg1, Lrig2, Lrig3, Lrp1, Lrp10, Lrp2, Lrp5, Lrp8, Lrpap1, Lrpprc, Lrr1, Lrrc14, Carmil1, Lrrc2, Lrrc20, Lrrc24, Lrrc28, Fbxl9, Lrrc3, Lrrc38, Lrrc40, Lrrc41, Lrrc42, Lrrc43, Lrrc4b, Lrrc57, Lrrc58, Lrrc59, Lrrc7, Lrrc8b, Lrrc8c, Lrrc8d, Lrrk1, Lrrn1, Lrrtm1, Lrwd1, Lsm2, Lsm3, Lsm4, Lsm5, Lsm6, Lsr, Lta4h, Ltb, Ltbp1, Ltbp3, Ltbp4, Ltc4s, Ltk, Ltn1, Luc7l, Luc7l3, Lxn, Ly6e, Ly6h, Ly6k, Ly75, Lyn, Lypd1, Lypla1, Lypla2, Lyplal1, Lyrm4, Lzic, Lztfl1, Lzts2, Lzts3, Mab21l2, Maco1, Macrod1, Macrod2, Mad2l1, Mad2l2, Maf, Maf1, Mafa, Mafb (PMID 35295148)
- Maff, Mageb3, Maged1, Maged2, Magi1, Magi2, Mak16, Mal, Maml3, Man1a, Man2a1, Man2a2, Man2c1, Manba, Manea, Maneal, Manf, Mansc1, Map1b, Map1lc3b, Map1s, Map2k1, Map2k2, Map2k7, Map3k1, Map3k10, Map3k11, Map3k12, Map3k14, Map3k15, Map3k2, Map3k5, Map3k9, Map4, Map7d1, Map7d2, Map9, Mapk11, Mapk12, Mapk15, Mapk1ip1l, Mapk4, Mapk7, Mapk8ip1, Mapk8ip2, Mapk8ip3, Mapkapk5, Mapre2, Mapt, Marchf11, Marchf4, Marcksl1, Mark3, Mark4, Mars1, Mars2, Marveld1, Marveld2, Marveld3, Mast1, Mast2, Mast3, Mast4, Mastl, Matn1, Matn2, Matn4, Max, Mbd3, Mbd6, Mblac1, Mboat2, Mboat7, Mbp, Mcam, Mccc1, Mccc2, Mcf2l, Mcfd2, Mcl1, Mcm2, Mcm3ap, Mcm5, Mcm6, Mcm9, Mcmbp, Mcrip2, Mcub, Mdc1, Mdfic, Mdga1, Mdga2, Mdh2, Mdm2, Mdm4, Mdn1, Mdp1, Mea1, Mecom, Mecp2, Mecr, Med13, Med15, Med16, Med18, Med21, Med25, Med28, Med4, Med7, Med8, Mef2a, Mef2c, Megf11, Megf9, Mei1, Meis2, Meis3, Men1, Mepce, Tlnrd1, Mesd, Metap2, Metrn, Metrnl, Mettl1, Eef1akmt2, Ntmt1, Mettl22, Mettl5, Mettl6, Mex3a, Mex3b, Mex3c, Mex3d, Mfap2, Mfap3, Mfap3l, Mfhas1, Mfn1, Mfsd1, Slc68a1, Mfsd2a, Mfsd6l, Mgat1, Mgat4b, Mgat5, Mgrn1, Mia3, Miat (PMID 35295148)
- Mical2, Micall1, Micall2, Micu1, Micu3, Mid1ip1, Midn, Mief1, Mier3, Mif, Mif4gd, Miga2, Miip, Mindy1, Mindy3, Mink1, Mipol1, Mir1199, Mir1905, Mir212, Mir219a-2, Mir320, Mir615, Mir688, Mis12, Mitd1, Mixl1, Nifk, Mkks, Mkrn2, Mkrn3, Mkx, Mlec, Mllt1, Mllt10, Mllt3, Mlx, Mlxip, Mlxipl, Mmd, Mmd2, Mme, Mmgt2, Mmp14, Mmp15, Mmp17, Mmp2, Mmp24, Mmp25, Mmp28, Mmp9, Mms22l, Mn1, Mnd1, Mns1, Mnt, Mnx1, Moap1, Mob1a, Mob3a, Mob3c, Mocs1, Mocs2, Mogs, Mon1a, Morf4l1, Mospd3, Mospd4, Mov10, Mpc1, Mpc2, Mphosph10, Mphosph6, Mphosph8, Mpi, Mpp2, Mpp3, Pals1, Mprip, Mpst, Mpv17l, Mpzl1, Mre11a, Mrfap1, Mri1, Mrm3, Mrpl1, Mrpl11, Mrpl13, Mrpl14, Mrpl17, Mrpl18, Mrpl24, Mrpl32, Mrpl33, Mrpl37, Mrpl38, Mrpl4, Mrpl47, Mrpl48, Mrpl53, Mrpl55, Mrpl58, Mrpl9, Mrps15, Mrps16, Mrps22, Mrps23, Mrps25, Mrps26, Mrps28, Mrps30, Mrps33, Kdg4, Mrps5, Mrps6, Mrps9, Mrrf, Msi1, Msl2, Msl3l2, Msra, Msrb2, Msrb3, Msx3, Mt1, Mt2, Mta3, Mtag2, Mtap, Mtbp, Mtch2, Mtdh, Mterf4, Mtf2, Mtfr1, Mtfr2, Mtg2, Mtif2, Mtif3, Mtmr10, Mtmr12, Mtmr14, Mtmr3, Mtmr6, Mtmr7, Mtnap1, Mtpap, Mtpn, Mtr (PMID 35295148)
- Mtrr, Mtss1, Mtus1, Mtus2, Mtx2, Mtx3, Bloc1s5, Mxd4, Mxi1, Mxra8, Myb, Myc, Nol3, Mycbp2, Mycl, Mycn, Mycs, Myd88, Cops9, Myg1, Myh10, Myh7b, Myh9, Mynn, Myo10, Myo1b, Myo1d, Myo5a, Myo6, Myo7a, Myo9a, Myo9b, Myod1, Mypop, Mysm1, Kat7, Mzf1, N4bp2l1, Naa11, Naa15, Naa50, Nab1, Nabp1, Naca, Nacc2, Nadk, Naf1, Nagk, Naglu, Nanos1, Nanp, Nans, Nap1l4, Napa, Napb, Napepld, Naprt, Ice2, Nars1, Nat10, Nat8l, Nav1, Nav2, Naxd, Nbea, Nbeal2, Nbn, Ncam1, Ncan, Ncapd3, Ncapg2, Ncbp2, Ncdn, Ncf1, Nck1, Nck2, Nckap5, Ncoa3, Ncoa5, Ncoa7, Ncs1, Ndfip1, Nsmce3, Ndor1, Ndrg2, Ndufa11, Ndufa2, Ndufa5, Ndufaf2, Ndufaf4, Ndufb10, Ndufb2, Ndufb6, Ndufb7, Ndufc1, Ndufc2, Ndufs1, Ndufs3, Ndufv2, Necab1, Necab3, Necap2, Nectin2, Nedd4, Nedd4l, Nefh, Nefl, Nefm, Nek11, Nek4, Nelfa, Nelfb, Nell1, Nemp1, Nenf, Neo1, Net1, Neu1, Neurl1a, Neurl2, Neurl4, Neurod1, Neurod2, Neurog1, Neurog2, Nfat5, Nfatc1, Nfatc2, Nfatc2ip, Nfe2l2, Nfe2l3, Nfia, Nfib, Nfic, Nfil3, Nfkb2, Nfkbie, Nfkbil1, Nfya, Nfyb, Ngef, Ngf, Ngfr, Ngrn, Nhej1, Nhlh1, Nhlh2, Nhlrc1, Nhlrc2, Nhp2, Snu13 (PMID 35295148)
- Nhs, Nhsl3, Niban3, Nid1, Nid2, Ninj1, Nipa2, Nipbl, Nipsnap3b, Nisch, Nkain3, Nkain4, Nkap, Nkd2, Nkpd1, Nkx2-1, Nkx2-2os, Nkx2-5, Nkx2-9, Nkx3-1, Nkx3-2, Nkx6-1, Nkx6-2, Nle1, Nlgn1, Nln, Nme4, Nnt, Nob1, Noc3l, Nod1, Nodal, Nol11, Nol9, Nom1, Nomo1, Nop2, Nopchap1, Nos1ap, Nos2, Notch1, Notch2, Notch3, Nova2, Noxo1, Npas1, Npas2, Npas3, Npas4, Npbwr1, Npc2, Npcd, Npdc1, Npepl1, Npepps, Npffr1, Nphp3, Nphp4, Nphs1os, Npm3, Nppc, Npr3, Nptn, Nptx1, Nptx2, Nr1h2, Nr2c2, Nr2f1, Nr2f2, Nr2f6, Nr4a2, Nr4a3, Nr5a1, Nr5a2, Nr6a1, Nrarp, Nrbp1, Nrdc, Nrg2, Nrg3, Nrm, Nrn1, Nrp1, Nrros, Nrxn1, Nrxn2, Nsg1, Nsmaf, Nsmce1, Nsmce4a, Nsmf, Nsun4, Nsun7, Nt5dc1, Nt5dc2, Ntf5, Nthl1, Ntm, Ntn1, Ntng1, Ntng2, Ntrk2, Ntsr2, Nuak2, Nub1, Nubp2, Nubpl, Nucb1, Nucb2, Nudcd3, Nudt1, Nudt15, Nudt16l1, Nudt17, Nudt21, Nudt3, Nup153, Nup155, Nup160, Nup205, Nup214, Nup54, Nup62cl, Nup88, Nup98, Nus1, Nxf1, Nxnl2, Nxph4, Oaf, Obscn, Obsl1, Ocln, Odc1, Odf2, Odf2l, Cimap1b, Ogdh, Ogfod1, Ogfr, Ogg1, Ola1, Olfm1, Olfm2, Olig2, Olig3, Oma1, Onecut1, Onecut2, Onecut3 (PMID 35295148)
- Opcml, Ophn1, Oprd1, Or8s10, Orai3, Orc4, Orc6, Os9, Osbp, Osbp2, Osbpl1a, Osbpl2, Osbpl3, Osbpl6, Osbpl8, Oscp1, Osr2, Ost4, Otop1, Otop3, Otp, Otud1, Otud3, Otud4, Otud6b, Otud7b, Otx1, Otx2, Ovca2, Ovol1, Ovol2, Oxt, P2rx4, P2ry1, P2ry2, P3h2, P3h3, P4hb, Pa2g4, Pabir1, Pabpc1, Pacsin1, Paf1, Pafah1b1, Pafah1b2, Pafah1b3, Pag1, Paip2, Paip2b, Pak4, Pak6, Palm3, Pam, Pank3, Panx2, Tent4a, Papolb, Papolg, Paqr4, Paqr6, Paqr8, Paqr9, Pard3, Pard6b, Pard6g, Parn, Parp11, Parp12, Parp16, Pars2, Pask, Patz1, Pax1, Pax2, Pax3, Pax5, Pax6, Pax6os1, Pax7, Pax9, Pbx2, Pbx4, Pcbp1, Pcbp2, Pcbp3, Pcbp4, Pcca, Pcdh1, Pcdh12, Pcdh17, Pcdh8, Pcdhac1, Pcdhga12, Pced1a, Pcf11, Pcgf1, Pcgf2, Pcgf5, Pcid2, Pcif1, Pck2, Pcm1, Pcmtd2, Pcnx3, Pcnx2, Pcp4l1, Pcsk1n, Pcsk4, Pcsk5, Pcsk6, Pcsk9, Pcx, Pcyox1, Pcyt1a, Pcyt2, Pdap1, Pdcd2, Pdcd5, Pdcd6, Pdcd7, Pdcl, Pde10a, Pde12, Pde2a, Pde3a, Pde3b, Pde4a, Pde4c, Pde4d, Pde4dip, Pde5a, Pde8b, Pde9a, Pdgfa, Pdgfb, Pdgfc, Pdgfd, Pdha2, Pdhb, Pdia3, Pdia5, Pdia6, Pdik1l, Pdk1, Pdk4, Pdlim1, Pdlim2, Pdlim7, Pdp2, Pdrg1 (PMID 35295148)
- Pds5b, Pdx1, Pdxp, Pdyn, Pdzd4, Pdzd8, Pdzrn4, Peg12, Peli1, Peli2, Peli3, Pelo, Pelp1, Pepd, Per2, Pex1, Pex12, Pex5, Pex6, Pfas, Pfdn4, Pfkfb3, Pfkl, Pfkm, Pfn1, Pgam1, Pgap2, Pgap3, Pgap6, Pgbd1, Pgd, Pggt1b, Pgls, Pgm1, Pgm2l1, Pgm3, Pgm5, Pgp, Pgr, Pgrmc1, Pgrmc2, Phactr1, Phactr2, Phactr3, Phax, Phb2, Phc2, Phc3, Phf1, Phf10, Phf12, Phf13, Phf20, Phf21b, Phf23, Phf6, Phf7, Phka1, Phlda1, Phlda2, Phlda3, Phldb1, Phldb2, Phldb3, Phlpp1, Phospho1, Phox2a, Phox2b, Phpt1, Phrf1, Phykpl, Pi16, Pi4k2a, Pias1, Piezo2, Pigc, Pigh, Pigk, Pigm, Pigs, Pigt, Pigyl, Pigz, Pik3c2b, Pik3cd, Pik3r1, Pik3r2, Pim1, Pim3, Pink1, Pip4k2b, Pip4p1, Pip5k1a, Pip5k1b, Pip5k1c, Pisd, Pitpna, Pitpnc1, Pitpnm2, Pitx1, Pitx2, Pitx3, Pja1, Pja2, Pkd2, Prkd2, Pkd2l2, Pkig, Pkm, Pkmyt1, Pkn2, Pknox1, Pknox2, Pkp1, Pla2g6, Plag1, Plagl1, Plbd1, Plcb1, Plcb2, Plcd3, Plcg1, Plcg2, Plch2, Plcl1, Plcxd1, Pld1, Pld2, Pld5, Plec, Plek2, Plekha3, Plekha4, Plekhb2, Plekhg2, Plekhh3, Plekhj1, Plekhm1, Plekhm2, Plk1, Plk2, Plk3, Plk4, Plk5, Pllp, Plod2, Plod3, Plpp2, Plpp4, Plpp5, Plrg1 (PMID 35295148)
- Pls1, Pltp, Plvap, Plxna2, Plxna4, Plxnb1, Plxnb2, Pm20d2, Pml, Pmp22, Pmpca, Pms2, Pnck, Pnkp, Pnma1, Pnma2, Pnma8b, Pnmt, Pnpla6, Pnpla8, Pnrc1, Pofut4, Pola1, Pold1, Poldip3, Pole3, Polg, Polh, Polr1a, Polr1b, Rpa2, Polr1e, Polr2a, Polr2b, Polr2c, Polr2i, Polr2l, Polr3e, Polr3gl, Polr3h, Polr3k, Polrmt, Pom121, Pomc, Pomp, Pomt1, Pop5, Pop7, Por, Pot1b, Pou2f3, Pou3f1, Pou3f2, Pou3f3, Pou4f2, Pou4f3, Plpp1, Plpp3, Ppara, Pparg, Ppargc1b, Ppdpf, Ppfia1, Ppfia3, Ppfia4, Ppfibp1, Ppic, Ppil1, Ppil3, Ppil4, Ppip5k2, Ppl, Ppm1b, Ppm1d, Ppm1e, Ppm1h, Ppm1j, Ppm1l, Ppm1n, Ppme1, Ppp1ca, Ppp1r12a, Ppp1r12b, Ppp1r13l, Ppp1r14a, Ppp1r14b, Ppp1r15a, Ppp1r15b, Ppp1r16b, Ppp1r1b, Ppp1r37, Ppp1r3g, Ppp2r2a, Ppp2r2c, Ppp2r2d, Ppp2r5c, Ppp2r5e, Ppp3ca, Ppp3r1, Ppp4c, Ppp4r1, Ppp4r1l-ps, Ppp4r4, Ppp5c, Ppp6r3, Pprc1, Pptc7, Slc66a1, Prag1, Prc1, Prdm11, Prdm12, Prdm13, Prdm14, Prdm16, Prdm2, Prdm4, Prdm6, Prdm8, Prdx2, Prdx3, Prdx5, Prdx6, Preb, Prelid2, Prep, Prex1, Prex2, Prickle1, Prim2, Prima1, Prkaa1, Prkab2, Prkag1, Prkag2, Prkag3, Prkar1b, Prkar2a, Prkar2b, Prkca, Prkcd, Cavin3, Prkce, Prkci, Prkdc, Prkg1, Prkra, Prkrip1, Prkx, Prlhr, Prmt1 (PMID 35295148)
- Prmt2, Prmt5, Prmt7, Prmt8, Prnp, Prodh, Prokr2, Plpbp, Prpf3, Prpf31, Prpf38a, Prpf40a, Prpf4b, Prph, Prr15, Prr18, Prr23a1, Prr5l, Prr7, Prrc1, Prrc2a, Prrg1, Prrg2, Prrg3, Prrt1, Prrt4, Prrx1, Prrx2, Prss12, Prss16, Prss23, Prss36, Prss50, Prune2, Prx, Psd2, Psen2, Psip1, Pskh1, Psma1, Psma3, Psma5, Psma6, Psma7, Psmb1, Psmb2, Psmc3ip, Psmd11, Psmd3, Psmd4, Psme4, Psmg3, Psmg4, Pstk, Pstpip2, Ptar1, Ptbp1, Ptbp2, Ptbp3, Ptch1, Ptchd1, Ptf1a, Ptgdr2, Ptger2, Ptger4, Ptges2, Ptgis, Ptgs1, Pth1r, Pth2, Ptk2, Ptk7, Ptma, Ptov1, Ptpa, Ptpn1, Ptpn12, Ptpn14, Ptpn18, Ptpn2, Ptpn21, Ptpn23, Ptpn9, Ptpra, Ptpre, Ptprf, Ptprg, Ptprj, Ptprk, Ptprm, Ptprn2, Ptpro, Ptprs, Ptpru, Ptprz1, Cavin1, Pum3, Pura, Purb, Pus7, Pus7l, Pusl1, Nectin1, Nectin3, Pwwp2b, Pycr2, Pycr3, Pygb, Pygl, Pygo1, Qpct, Qpctl, Qrich1, Qser1, Qsox1, Qsox2, Qtrt1, R3hcc1, R3hcc1l, R3hdm1, RAB1, Rab10, Rab11b, Rab11fip1, Rab11fip3, Rab11fip4, Rab11fip5, Rab12, Rab14, Rab22a, Rab24, Rab26, Rab27a, Rab27b, Rab2b, Rab31, Rab32, Rab33b, Rab34, Rab39a, Rab3a, Rab3b, Rab3d, Rab3gap1, Rab3il1, Rab3ip, Rab40b, Rab5b, Rab6b, Rab29 (PMID 35295148)
- Rab8b, Rabep1, Rabep2, Rabgap1, Rabgap1l, Rabggta, Rabif, Rabl2, Rac3, Rad1, Rad18, Rad21, Rad23b, Rad50, Rad51ap1, Rad51c, Rad54b, Radil, Rae1, Raet1a, Rai1, Ralb, Raly, Ralyl, Ramp2, Ranbp1, Ranbp2, Ranbp3, Rangap1, Rap1a, Rap1gap2, Rap1gds1, Rap2a, Rarg, Rasa2, Rasa3, Rasa4, Rasal1, Rasd2, Rasgef1b, Rasgrf1, Rasgrf2, Rasgrp1, Rasgrp2, Rasip1, Rasl10b, Rasl11a, Rasl11b, Rassf1, Rassf10, Rassf3, Rassf4, Raver2, Rb1cc1, Rbak, Rbbp6, Rbbp8, Rbfa, Rbfox1, Rbfox2, Rbfox3, Rbl2, Rbm10, Rbm11, Rbm14, Rbm15, Rbm15b, Rbm18, Rbm22, Rbm26, Rbm27, Rbm33, Rbm34, Rbm38, Rbm4, Rbm42, Rbm45, Rbm4b, Rbm5, Rbp1, Rbsn, Rbx1, Rc3h1, Rcan3, Rcbtb1, Rcc1, Rcc2, Rce1, Rcn2, Rcor1, Rcor3, Recql4, Reep1, Rel, Relb, Rell2, Repin1, Reps2, Rere, Rest, Ret, Rev3l, Rexo1, Rfk, Rflnb, Rftn1, Rfx1, Rfx7, Rgl1, Rgl2, Rgmb, Rgs10, Rgs11, Rgs12, Rgs17, Rgs19, Rgs6, Rgs7, Rgs7bp, Rhbdd1, Rhbdd3, Rhbdf1, Rhbdf2, Rhcg, Rheb, Rhebl1, Rhobtb2, Rhobtb3, Rhog, Rhpn1, Rhpn2, Ric3, Ric8a, Ric8b, Rictor, Rif1, Rilp, Rilpl1, Rimbp2, Rimbp3, Rims1, Riok1, Ripk4, Ripply2, Rit1, Rlim, Rmi1, Rmnd5a, Rnaseh2a, Rnaseh2b (PMID 35295148)
- Rnasek, Rnaset2b, Rnd1, Rnd2, Rnd3, Rnf11, Rnf111, Rnf114, Rnf125, Rnf126, Rnf128, Rnf13, Rnf138, Rnf139, Rnf144a, Rnf144b, Rnf149, Rnf150, Rnf152, Rnf157, Rnf169, Rnf17, Rnf181, Rnf187, Rnf19a, Rnf19b, Rnf20, Rnf207, Rnf214, Rnf216, Rnf217, Rnf220, Rnf25, Rnf31, Rnf34, Rnf39, Rnf4, Rnf40, Rnf41, Rnf44, Rnf5, Rnf7, Rnls, Rnpep, Rnpepl1, Rnps1, Ropn1l, Ror1, Rora, Rpe, Rpf1, Rpgrip1, Rpia, Rpl11, Rpl21, Rpl22l1, Rpl27, Rpl29, Rpl30, Rpl31, Rpl35, Rpl35a, Rpl36, Rpl36a, Rpl36al, Rpl38, Rpl41, Rpl6, Rpl8, Rplp0, Rplp1, Rpp25, Rprd1a, Rprd2, Rprm, Rprml, Rps10, Rps14, Rps15, Rps20, Rps25, Rps6ka2, Rps6ka4, Rps6ka5, Rps6ka6, Rps6kb1, Rps9, Rpusd2, Cnot9, Rraga, Rragd, Rras2, Rrbp1, Rreb1, Rrm1, Rrm2, Rrm2b, Rrp1, Rrp12, Rrp7a, Rrp8, Rrp9, Rsad1, Rsf1, Rsl1d1, Rsph1, Rspo1, Rspry1, Rsrc1, Rsrc2, Rtkn, Rtkn2, Rtn1, Rtn3, Rtn4, Rtn4r, Rtn4rl1, Rttn, Rundc3a, Runx1, Runx2, Runx3, Rusc2, Rwdd2a, Rwdd4a, Rxfp3, Rxrb, Rybp, Ryr1, Ryr2, S100a10, S100a11, S1pr2, S1pr3, S1pr5, Saal1, Sac3d1, Sacs, Sall1, Sall3, Sall4, Samd12, Samd14, Samd4, Samd8, Samhd1, Samm50, Samtor, Sap130, Sap30, Sar1a, Sarm1 (PMID 35295148)
